# UBR2 (ubiquitin protein ligase E3 component n-recognin 2)

Organism: Homo sapiens
Source: PhosphoSitePlus regulatory sites

Modified sites with a known effect (2):
- S1694 phosphorylation: KTKGCFYsPPYLDDY | function: protein stabilization; molecular association, regulation; ubiquitination | protein binding: BTRC (disrupted) | note: inhibits ubiquitination | PMID 38225265
- Y1697 phosphorylation: GCFYSPPyLDDYGET | function: protein stabilization; molecular association, regulation; ubiquitination | protein binding: BTRC (disrupted) | note: inhibits ubiquitination | PMID 38225265

Protein type: EC 6.3.2.-; EC 6.3.2.19; Ligase; UBIQUITIN LIGASE; Ubiquitin conjugating system; Ubiquitin ligase
UniProt: Q8IWV8
